Organism: Lactobacillus delbrueckii subsp. bulgaricus (strain ATCC BAA-365 / Lb-18)

Sub-pathway: UMP from uracil
Step 1 of 1: Uracil phosphoribosyltransferase, gene upp (LBUL_0636), UniProt Q04BB0, EC 2.4.2.9
  UMP + diphosphate = 5-phospho-alpha-D-ribose 1-diphosphate + uracil [RHEA:13017]
  Cofactors: Mg(2+)
  Regulation: Allosterically activated by GTP.
  Evidence for the pathway: by sequence model

Pathway: UMP biosynthesis via salvage pathway (pyrimidine metabolism) in Lactobacillus delbrueckii subsp. bulgaricus (strain ATCC BAA-365 / Lb-18).
